Automatic matches of the figure's words to Homo sapiens gene names (unchecked): ACAT1, ACAT2, HMGCS1, HMGCR, MVK, PMVK, KLHL27, CS, MVD, FDPS, FDFT1, SQLE, DHCR24, DHCR7

Caption: Schematic representation of the mevalonate pathway. Acetyl-CoA is converted in two steps, sequentially catalyzed by ACAT1 and ACAT2 and HMGCS1 (HMG-CoA synthase 1), to mevalonate, whose formation is the main rate-limiting step in the pathway, catalyzed by HMGCR (HMG-CoA reductase; inhibited by statins). The presqualene portion of the pathway generates a series of acyclic isoprenoid compounds, with a critical branch point at the level of farnesyl diphosphate (FPP) generation. The committed step toward sterol synthesis involves epoxidation of squalene to squalene-2,3-epoxide, catalyzed squalene epoxidase (SQLE; inhibited by NB-598), which then undergoes cyclization to form the first sterol intermediate (lanosterol; 4α,4β,14α-trimethyl-cholesta-8(9),24-dien-3β-ol) in the postsqualene portion of the pathway. This is followed by a series of demethylation and double-bond isomerization and reduction reactions, with ultimate engagement of either the Bloch Pathway or the Kandutsch-Russell Pathway to form cholesterol. Reduction of the side-chain double bonds in desmosterol (cholesta-5,24-dien-3β-ol) and 7-dehydrodesmosterol (cholesta-5,7,24-trien-3β-ol) is catalyzed by DHCR24 (inhibited by U18666A), whereas reduction of the ring B nuclear double bond in 7-dehydrocholesterol (7DHC; cholesta-5,7-dien-3β-ol) and 7-dehydrodesmosterol are catalyzed by DHCR7 (inhibited by AY9944). The mevalonate pathway is involved in the synthesis of several other important isoprenoid metabolites, including ubiquinone (coenzyme Q), dolichols, vitamin-D, and steroid hormones. Mutations in the DHCR24 gene lead to desmosterolosis, whereas such defects in the DHCR7 gene cause Smith-Lemli-Opitz syndrome (SLOS). Inset: Chemical structure of cholesterol (cholest-5-en-3β–ol). DHCR24, 24-dehydrocholesterol reductase; DHCR7, 7DHC reductase.
Paper: Cholesterol homeostasis in the vertebrate retina: biology and pathobiology. Sriganesh Ramachandra Rao, et al. J Lipid Res. 2021;62:100057. PMC8010701, F2
Pathway figure: Mevalonate pathway
